# C4a-C6a:N1b+*-*+O6a:O4a-O6a
KEGG reaction class RC00323 (atom-type changes at the reaction centre, the different atoms and the matched atoms)

## Substrate-product pairs
  Formate / Formylmethanofuran
  Formate / N-Formyl-L-aspartate
  Formate / N-Formyl-L-glutamate
  Formate / L-Formylkynurenine
  Formate / N-Formylmethionine
  Formate / N-Formyl-L-methionylaminoacyl-tRNA
  Formate / 5'-Phosphoribosyl-N-formylglycinamide
  Formate / 1-(5'-Phosphoribosyl)-5-formamido-4-imidazolecarboxamide
  Formate / 5-Hydroxy-N-formylkynurenine
  Formate / Formylanthranilate
  Formate / Formamidopyrimidine nucleoside triphosphate
  Formate / Formyl-L-methionyl peptide
  Formate / N-Cyclohexylformamide
  Formate / N-Benzylformamide
  Formate / 2-Amino-5-formylamino-6-(5-phospho-D-ribosylamino)pyrimidin-4(3H)-one
  Formate / Undecaprenyl phosphate alpha-L-Ara4FN
  Formate / N-Formylmaleamic acid

## Reactions
  N-Formyl-L-glutamate + H2O <=> Formate + L-Glutamate (R00525)
  N-Formyl-L-aspartate + H2O <=> Formate + L-Aspartate (R00526)
  N-Formylmethionine + H2O <=> Formate + L-Methionine (R00653)
  Formylanthranilate + H2O <=> Formate + Anthranilate (R00988)
  L-Formylkynurenine + H2O <=> Formate + L-Kynurenine (R01959)
  N-Formyl-L-methionylaminoacyl-tRNA + H2O <=> Formate + L-Methionylaminoacyl-tRNA (R04268)
  5-Hydroxy-N-formylkynurenine + H2O <=> 5-Hydroxykynurenine + Formate (R04911)
  Formamidopyrimidine nucleoside triphosphate + H2O <=> 2,5-Diaminopyrimidine nucleoside triphosphate + Formate (R05046)
  Formyl-L-methionyl peptide + H2O <=> Methionyl peptide + Formate (R05635)
  N-Cyclohexylformamide + H2O <=> Cyclohexylamine + Formate (R06940)
  Formate + ATP + 5'-Phosphoribosylglycinamide <=> ADP + Orthophosphate + 5'-Phosphoribosyl-N-formylglycinamide (R06974)
  Formate + ATP + 1-(5'-Phosphoribosyl)-5-amino-4-imidazolecarboxamide <=> ADP + Orthophosphate + 1-(5'-Phosphoribosyl)-5-formamido-4-imidazolecarboxamide (R06975)
  N-Benzylformamide + H2O <=> Formate + Benzylamine (R07303)
  Undecaprenyl phosphate alpha-L-Ara4FN + H2O <=> Undecaprenyl phosphate alpha-L-Ara4N + Formate (R07662)
  Formylmethanofuran + H2O <=> Formate + Methanofuran (R08060)
  N-Formylmaleamic acid + H2O <=> Maleamate + Formate (R09126)
  2-Amino-5-formylamino-6-(5-phospho-D-ribosylamino)pyrimidin-4(3H)-one + H2O <=> 2,5-Diamino-6-(5-phospho-D-ribosylamino)pyrimidin-4(3H)-one + Formate (R09374)

## Pathways
  Methane metabolism (rn00680)
  Metabolic pathways (rn01100)
  Microbial metabolism in diverse environments (rn01120)
  Carbon metabolism (rn01200)

## Orthologs
  formylmethanofuran dehydrogenase subunit A [EC:1.2.7.12] (K00200)
  formylmethanofuran dehydrogenase subunit B [EC:1.2.7.12] (K00201)
  formylmethanofuran dehydrogenase subunit C [EC:1.2.7.12] (K00202)
  formylmethanofuran dehydrogenase subunit D [EC:1.2.7.12] (K00203)
  4Fe-4S ferredoxin (K00204)
  4Fe-4S ferredoxin (K00205)
  arylformamidase [EC:3.5.1.9] (K01432)
  aspartoacylase [EC:3.5.1.15] (K01437)
  N-formylglutamate deformylase [EC:3.5.1.68] (K01458)
  GTP cyclohydrolase IA [EC:3.5.4.16] (K01495)
  5-formaminoimidazole-4-carboxamide-1-(beta)-D-ribofuranosyl 5'-monophosphate synthetase [EC:6.3.4.23] (K06863)
  arylformamidase [EC:3.5.1.9] (K07130)
  phosphoribosylglycinamide formyltransferase 2 [EC:6.3.1.21] (K08289)
  GTP cyclohydrolase IB [EC:3.5.4.16] (K09007)
  4Fe-4S ferredoxin (K11260)
  formylmethanofuran dehydrogenase subunit E [EC:1.2.7.12] (K11261)
  undecaprenyl phosphate-alpha-L-ara4FN deformylase [EC:3.5.1.-] (K13014)
  kynurenine formamidase [EC:3.5.1.9] (K14263)
  2-amino-5-formylamino-6-ribosylaminopyrimidin-4(3H)-one 5'-monophosphate deformylase [EC:3.5.1.102] (K14653)
  N-formylmaleamate deformylase [EC:3.5.1.106] (K15357)
  GTP cyclohydrolase I [EC:3.5.4.16] (K22391)
